MNXR178660: TRANS-RXN0-267.cp

Reaction: PMF (MNXM01) [side 1] + TRIPEPTIDES (MNXM733320) [side 1] = PMF (MNXM01) [side 2] + TRIPEPTIDES (MNXM733320) [side 2]
Mass and charge balanced. Transport between compartments.
Compounds:
- PMF (MNXM01; mnx:PMF), H, charge 1, SMILES [H+]
- TRIPEPTIDES (MNXM733320; seedM:cpd28237), C6H8N3O4*3, charge 0, SMILES [*][C@H]([NH3+])C(=O)N[C@@H]([*])C(=O)N[C@@H]([*])C(=O)[O-]

The same reaction in each source database:
- ModelSEED rxn29136 (TRANS-RXN0-267.cp; tripeptide:proton symport): H+ [outside] + TRIPEPTIDES [outside] = H+ [inside] + TRIPEPTIDES [inside]
